RHEA:19425: imidazoleacetate 4-monooxygenase

Enzyme classification: EC 1.14.13.5, imidazoleacetate 4-monooxygenase
Equation: imidazole-4-acetate + NADH + O2 + H(+) = 5-hydroxyimidazole-4-acetate + NAD(+) + H2O
Left side:
- imidazole-4-acetate [imidazol-4-ylacetate]: CHEBI:57969; formula C5H5N2O2, charge -1; SMILES O=C([O-])Cc1c[nH]cn1
- NADH [NADH(2−)]: CHEBI:57945; formula C21H27N7O14P2, charge -2; SMILES NC(=O)C1=CN([C@@H]2O[C@H](COP(=O)([O-])OP(=O)([O-])OC[C@H]3O[C@@H](n4cnc5c(N)ncnc54)[C@H](O)[C@@H]3O)[C@@H](O)[C@H]2O)C=CC1
- O2 [dioxygen]: CHEBI:15379; formula O2, charge 0; SMILES O=O
- H(+) [hydron]: CHEBI:15378; formula H, charge 1; SMILES [H+]
Right side:
- 5-hydroxyimidazole-4-acetate: CHEBI:58565; formula C5H5N2O3, charge -1; SMILES O=C([O-])Cc1nc[nH]c1O
- NAD(+) [NAD(1−)]: CHEBI:57540; formula C21H26N7O14P2, charge -1; SMILES NC(=O)c1ccc[n+]([C@@H]2O[C@H](COP(=O)([O-])OP(=O)([O-])OC[C@H]3O[C@@H](n4cnc5c(N)ncnc54)[C@H](O)[C@@H]3O)[C@@H](O)[C@H]2O)c1
- H2O [water]: CHEBI:15377; formula H2O, charge 0; SMILES O
Reaction SMILES (left to right): O=C([O-])CC1=CNC=N1.NC(=O)C1=CN([C@@H]2O[C@H](COP(=O)([O-])OP(=O)([O-])OC[C@H]3O[C@@H](N4C=NC5=C4N=CN=C5N)[C@H](O)[C@@H]3O)[C@@H](O)[C@H]2O)C=CC1.O=O.[H+]>>O=C([O-])CC1=C(O)NC=N1.NC(=O)C1=CC=C[N+]([C@@H]2O[C@H](COP(=O)([O-])OP(=O)([O-])OC[C@H]3O[C@@H](N4C=NC5=C4N=CN=C5N)[C@H](O)[C@@H]3O)[C@@H](O)[C@H]2O)=C1.[H]O[H]
Status: approved, chemically balanced.
Gene Ontology function: GO:0047717 imidazoleacetate 4-monooxygenase activity
Cross-references: MetaCyc IMIDAZOLEACETATE-4-MONOOXYGENASE-RXN; KEGG R04066

Literature: PMID:5772468
